MNXR183056: reaction in the MetaNetX namespace

Reaction: GDP + a neolactoside III(3)-alpha-Fuc-nLc4Cer = a beta-D-Gal-(1->3)-beta-D-GlcNAc-(1->3)-beta-D-Gal-(1->4)-beta-D-Glc-(1<->1')-Cer(d18:1(4E)) + GDP-L-fucose
Not balanced or not checked.

The same reaction in each source database:
- ModelSEED rxn39589: GDP-L-fucose + Lc4Cer = GDP + III3Fuc-nLc4Cer
